HIST1H2BD: innate immunity interactions
Curated in InnateDB. Organism: Homo sapiens.

- BMI1 physically associates with HIST1H2BD (physical association). coimmunoprecipitation, epithelial cell, prostate gland, PMID 24457600